Caption: Molecular crosstalk between the biological systems in schizophrenia. Mesolimbic dopaminergic projections (yellow) between the ventral tegmental area (VTA) and striatum (Str.) are significantly increased. The dopaminergic mesocortical pathway is also affected. Multiple glutamatergic (pink) pathways are affected. GABAergic (blue) pathways are also affected. Glucocorticoids released from the adrenal glands affect numerous brain targets including the cortex, hippocampus (Hip.), hypothalamus (Hyp) and pituitary gland. Molecular substrates of adipose tissue and the gut interact with the hypothalamic-pituitary-adrenal axis via the hypothalamus. Th, thalamus; WM, white matter; CRH, corticotropin releasing hormone; ACTH, adrenocorticotropic hormone.
Paper: Molecular Substrates of Schizophrenia: Homeostatic Signaling to Connectivity. Melissa A. Landek-Salgado, et al. Mol Psychiatry. 2016 Jan;21(1):10-28. PMC4684728, F2
Pathway figure: Molecular crosstalk between the biological systems in schizophrenia
